Reaction: lithocholate (MNXM741060) [side 1] = lithocholate (MNXM741060) [side 2]
Mass and charge balanced. Transport between compartments.
Compounds:
- lithocholate (MNXM741060; chebi:29744), C24H39O3, charge -1, SMILES C[C@H](CCC(=O)[O-])[C@H]1CC[C@H]2[C@@H]3CC[C@@H]4C[C@H](O)CC[C@]4(C)[C@H]3CC[C@]12C

The same reaction in each source database:
- BiGG: Lithocholate [cytosol] = Lithocholate [endoplasmic reticulum]
- BiGG: Lithocholate [cytosol] = Lithocholate [peroxisome]
- BiGG: Lithocholate [model boundary] = Lithocholate [extracellular]
- BiGG: Lithocholate [model boundary] = Lithocholate [cytosol]
- Rhea: lithocholate(out) = lithocholate(in)
- VMH: lithocholate [endoplasmic reticulum] => lithocholate [cytosol]
- VMH: lithocholate [peroxisome] => lithocholate [cytosol]
- VMH: lithocholate [extracellular] => lithocholate [periplasm]

Names: Transport of Lithocholate, Intracellular; Lithocholate exchange; Sink for Lithocholate

Source identifiers: BiGG C03990tr, BiGG C03990tx, BiGG EX_HC02191_e, BiGG SK_HC02191_c, Rhea 73139, VMH C03990tr, VMH C03990tx, VMH HC02191tex
MetaNetX MNXR142898
